ARCB-MONOMER (cpd28691) in ModelSEED biochemistry

Formed in:
- ARCA-MONOMER + PHOSPHO-ARCB717 <=> ARCB-MONOMER + PHOSPHO-ARCA (rxn27705)
- ARCA-MONOMER + PHOSPHO-ARCB-HIS <=> ARCB-MONOMER + PHOSPHO-ARCA (rxn27711)
- H2O + PHOSPHO-ARCB717 <=> Phosphate + ARCB-MONOMER (rxn28650, EC 3.1.3.-)
Consumed in:
- ATP + ARCB-MONOMER <=> ADP + PHOSPHO-ARCB-HIS (rxn27712)